Pathway figure: MTOR/AP-1/VEGF signaling pathway regulates vascular endothelial cell growth
Paper: The mTOR/AP-1/VEGF signaling pathway regulates vascular endothelial cell growth. Shuo Wang, et al. Oncotarget. 2016 Aug 16;7(33):53269-53276. PMC5288184, Figure 6
Text mining of the figure suggests these Homo sapiens genes: JUN, JUND, FOSL1, MTOR, VEGFB, JUNB, FOSL2, VEGFC, VEGFA, VEGFD, PGF, FOS, FOSB

Caption: . The mTOR/AP-1/VEGF signaling pathway regulates vascular endothelial cell growth.
